MNXR168889: reaction in the MetaNetX namespace

Reaction: 1-hexadecanoyl-2-(5Z,8Z,11Z,14Z-eicosatetraenoyl)-sn-glycero-3-phosphoethanolamine [side 1] = 1-hexadecanoyl-2-(5Z,8Z,11Z,14Z-eicosatetraenoyl)-sn-glycero-3-phosphoethanolamine [side 2]
Mass and charge balanced. Transport between compartments.

The same reaction in each source database:
- Rhea 46492: 1-hexadecanoyl-2-(5Z,8Z,11Z,14Z-eicosatetraenoyl)-sn-glycero-3-phosphoethanolamine(in) = 1-hexadecanoyl-2-(5Z,8Z,11Z,14Z-eicosatetraenoyl)-sn-glycero-3-phosphoethanolamine(out)
